EC 2.4.1.17: glucuronosyltransferase (BRENDA) (part 9 of 18)

Basu, N.K.; Kovarova, M.; Garza, A.; Kubota, S.; Saha, T.; Mitra, P.S.; Banerjee, R.; Rivera, J.; Owens, I.S. Phosphorylation of a UDP-glucuronosyltransferase regulates substrate specificity (2005), Proc. Natl. Acad. Sci. USA, 102, 6285-6290.
Organisms: Homo sapiens
Protein: UGT1A7 (Q9HAW7), UGT1A10 (Q9HAW8)
Substrates and products: 17beta-estradiol + UDP-glucuronate -> ? (metabilized by mutant enzyme S432G-UGT1A7, but not by wild-type enzyme UGT1A7); estriol + UDP-glucuronate -> ? (metabilized by mutant enzyme S432G-UGT1A7, but not by wild-type enzyme UGT1A7); eugenol + UDP-glucuronate -> ?; eugenol + UDP-glucuronate -> UDP + eugenol-O-alpha-D-glucuronide; flurbiprofen + UDP-glucuronate -> ? (metabilized by mutant enzyme S432G-UGT1A7, but not by wild-type enzyme UGT1A7)
Post-translational modification: phosphoprotein (phosphorylation of a UDP-glucuronosyltransferase by protein kinase C regulates substrate specificity)
Variants: S432G (mutant enzyme retains full activity, shift in pH-optimum for glucuronidation of eugenol from pH 6.0 for wild-type enzyme to 6.4 for mutant enzyme S432G); S432G (shift in pH-optimum for glucuronidation of eugenol from pH 8.5 for wild-type enzyme to 6.4 for mutant enzyme S432G. S432G-UGT1A7, but not wild-type UGT1A7, metabolizes new substrates, 17beta-estradiol, flurbiprofen, and estriol); T202A (inactive mutant enzyme); T73A (inactive mutant enzyme)
pH optimum: 6 (substrate: eugenol, wild-type enzyme); 6.4 (substrate: eugenol, mutant enzyme S432G); 8.5 (substrate: eugenol, wild-type enzyme)
Cloning: expression in Cos-1 cells
Names used: UGT1A10; UGT1A7

Starlard-Davenport, A.; Xiong, Y.; Bratton, S.; Gallus-Zawada, A.; Finel, M.; Radominska-Pandya, A. Phenylalanine(90) and phenylalanine(93) are crucial amino acids within the estrogen binding site of the human UDP-glucuronosyltransferase 1A10 (2007), Steroids, 72, 85-94.
Organisms: Homo sapiens
Protein: UGT1A10 (Q9HAW8)
Natural substrates and products: estrogen + UDP-glucuronate -> ? (UDP-glucuronosyltransferase 1A10 has been identified as the major isoform involved in the biotransformation of a wide range of phenolic substrates, including native estrogens and their oxidized metabolites)
Substrates and products: 2-hydroxyestradiol + UDP-glucuronate -> ?; 2-hydroxyestrone + UDP-glucuronate -> ?; 4-hydroxyestradiol + UDP-glucuronate -> ?; 4-hydroxyestrone + UDP-glucuronate -> ?; estradiol + UDP-glucuronate -> ?; estriol + UDP-glucuronate -> ?; estrogen + UDP-glucuronate -> ? (phenylalanine(90) and phenylalanine(93) are crucial amino acids within the estrogen binding site of the human UDP-glucuronosyltransferase 1A10); estrone + UDP-glucuronate -> UDP + estrone 3-O-glucuronide
KM: 0.0049 mM for estradiol (37°C, pH 8.0, mutant enzyme F90L); 0.0063 mM for estrone (37°C, pH 8.0, mutant enzyme F93A); 0.0078 mM for estradiol (37°C, pH 8.0, mutant enzyme F93A); 0.0102 mM for 2-hydroxyestrone (37°C, pH 8.0, mutant enzyme F93A); 0.0138 mM for estradiol (37°C, pH 8.0, wild-type enzyme); 0.0388 mM for estriol (37°C, pH 8.0, wild-type enzyme); 0.0401 mM for 4-hydroxyestradiol (37°C, pH 8.0, mutant enzyme F93A); 0.0401 mM for 4-hydroxyestrone (37°C, pH 8.0, mutant enzyme F93A); 0.0421 mM for estrone (37°C, pH 8.0, wild-type enzyme); 0.0467 mM for estriol (37°C, pH 8.0, mutant enzyme F93A); 0.0823 mM for 2-hydroxyestrone (37°C, pH 8.0, mutant enzyme F93L); 0.1182 mM for 4-hydroxyestrone (37°C, pH 8.0, wild-type enzyme); 0.1305 mM for 2-hydroxyestrone (37°C, pH 8.0, wild-type enzyme); 0.2338 mM for 4-hydroxyestradiol (37°C, pH 8.0, wild-type enzyme); 0.291 mM for 2-hydroxyestrone (37°C, pH 8.0, mutant enzyme F90L); 0.292 mM for 4-hydroxyestradiol (37°C, pH 8.0, mutant enzyme F90L)
Localisation: microsome
Variants: F90A (exhibits little or no activity towards estrone, estradiol and estriol. Complete loss of activity with 2-hydroxyestrone, 2-hydroxyestradiol, 4-hydroxyestradiol and 4-hydroxyestrone); F90L (86% decrease in activity towards estrone, increase in affinity. Decrease in catalytic activity toward estradiol of 64%, and an almost 3fold increase in affinity. Estriol is not glucuronated by the mutant enzyme. 72% increase in activity towards 2-hydroxyestrone. 78% decrease in activity towards 4-hydroxyestrone. Increase in activity towards 4-hydroxyestradiol); F93A (75% decrease in activity towards estrone. For estradiol, the F93A mutant showes a slight impairment of activity with 30% decrease in Vmax. The Km for estradiol decreases approximately 2fold. 59% decrease in activity towards estriol, similar KM-value. 99% decrease in activity towards 2-hydroxyestrone. 69% decrease in activity towards 4-hydroxyestrone, increase in affinity. 93% decrease in activity topwards 4-hydroxyestradiol, increase in affinity); F93L (exhibits little or no activity towards estrone, estradiol and estriol. 88% decrease in activity towards 2-hydroxyestrone, increase in affinity. Complete loss in activity towards 4-hydroxyestrone and 4-hydroxyestradiol)
Cloning: expression of UGT1A10 in baculovirus-infected Sf9 insect cells as His-tagged protein
Names used: UDP-glucuronosyltransferase 1A10

Mano, Y.; Usui, T.; Kamimura, H. Substrate-dependent modulation of UDP-glucuronosyltransferase 1A1 (UGT1A1) by propofol in recombinant human UGT1A1 and human liver microsomes (2007), Basic Clin. Pharmacol. Toxicol., 101, 211-214.
Organisms: Homo sapiens
Protein: UGT1A1 (P22309) (isozyme UGT1A1; isozyme UGT1A1)
Natural substrates and products: UDP-D-glucuronate + acceptor -> UDP + acceptor beta-D-glucuronoside; UDP-D-glucuronate + estradiol -> UDP + estradiol-3-beta-D-glucuronoside (liver microsomes)
Substrates and products: UDP-D-glucuronate + 4-methylumbelliferone -> UDP + 4-methylumbelliferyl beta-D-glucuronoside (recombinant isozyme UGT1A1); UDP-D-glucuronate + estradiol -> UDP + estradiol-3-beta-D-glucuronoside (recombinant isozyme UGT1A1)
Activators (+): 17alpha-ethynylestradiol (slightly activates the 3-beta-glucuronidation of estradiol to 116% at 0.005 mM, but inhibits it at 0.1 mM by 23%); propofol (activates the glucuronidation of 4-methylumbelliferone at 0.2 mM leading to 1.5fold increased Vmax and 0.53fold reduced Km, overview)
Inhibitors (-): 17alpha-ethynylestradiol (slightly activates the 3-beta-glucuronidation of estradiol to 116% at 0.005 mM, but inhibits it at 0.1 mM by 23%, inhibits glucuronidation of 4-methylumbelliferone at all concentration of 0.1 mM); propofol (inhibits 3-beta-glucuronidation of estradiol by recombinant isozyme UGT1A1 and by liver microsomes)
IC50: 0.0086 mM for 17alpha-ethynylestradiol (pH 7.5, 37°C, inhibition of glucuronidation of 4-methylumbelliferone by isozyme UGT1A1); 0.059 mM for propofol (pH 7.5, 37°C, inhibition of 3-beta-glucuronidation of estradiol by recombinant isozyme UGT1A1); 0.228 mM for propofol (pH 7.5, 37°C, inhibition of 3-beta-glucuronidation of estradiol by liver microsomes)
KM: 0.054 mM for 4-Methylumbelliferone (pH 7.5, 37°C, 0.2 mM propofol, isozyme UGT1A1); 0.101 mM for 4-Methylumbelliferone (pH 7.5, 37°C, isozyme UGT1A1)
Localisation: microsome
Source tissue: liver
pH optimum: 7.5 (assay at)
Temperature optimum: 37 °C (assay at)
Names used: UDP-glucuronosyltransferase; UGT1A1

Lewis, B.C.; Mackenzie, P.I.; Elliot, D.J.; Burchell, B.; Bhasker, C.R.; Miners, J.O. Amino terminal domains of human UDP-glucuronosyltransferases (UGT) 2B7 and 2B15 associated with substrate selectivity and autoactivation (2007), Biochem. Pharmacol., 73, 1463-1473.
Organisms: Homo sapiens
Protein: UGT2B7 (P16662), UGT2B15 (P54855) (UGT2B7 (P16662): isozyme UGT2B7; isozyme UGT2B7; UGT2B15 (P54855): isozyme UGT2B15; isozyme UGR2B15)
Natural substrates and products: UDP-D-glucuronate + acceptor -> UDP + acceptor beta-D-glucuronoside
Substrates and products: substrate specificity of isozyme UGT2B15, overview; substrate specificity of isozyme UGT2B7, overview; UDP-D-glucuronate + 11alpha-hydroxyprogesterone -> UDP + 11alpha-hydroxyprogesterone 11-O-beta-D-glucuronoside (an UGT2B7 substrate); UDP-D-glucuronate + 4-methylumbelliferone -> UDP + 4-methylumbelliferone beta-D-glucuronoside (non-selective substrate); UDP-D-glucuronate + phenolphthalein -> UDP + phenolphthalein beta-D-glucuronoside (an UGT2B15 substrate); UDP-D-glucuronate + testosterone -> UDP + testosterone 17-O-beta-D-glucuronoside (an UGT2B15 substrate); UDP-D-glucuronate + zidovudine -> UDP + zidovudine beta-D-glucuronoside (an UGT2B7 substrate)
KM: glucuronidation of the non-selective substrate 4-methylumbelliferone by mutant chimeric UGT2B7-15(61194)-7 and isozyme UGT2B15 followed MichaelisMenten and weak substrate inhibition kinetics, respectively, overview; glucuronidation of the non-selective substrate 4-methylumbelliferone by mutant chimeric UGT2B7-15(61194)-7 follows MichaelisMenten and weak substrate inhibition kinetics, respectively, whereas 4-methylumbelliferone glucuronidation by isozyme UGT2B7 exhibited sigmoidal kinetics characteristic of autoactivation, overview
Variants: construction of UGT2B7UGT2B15 chimeras, e.g. a UGT2B7-15-7 chimera that incorporated amino acids 61-194 of UGT2B15 glucuronidates the UGT2B15 substrates testosterone and phenolphthalein, but not the UGT2B7 substrates zidovudine and 11a-hydroxyprogesterone. UGT2B7-15(61-157)-7, UGT2B7-15(91-157)-7 and UGT2B7-15(61-91)-7 glucuronidate 4-methylumbelliferone, but activity towards the other substrates is not detected. Like UGT2B7, the UGT2B7-15(61-157)-7, UGT2B7-15(91-157)-7 and UGT2B7-15(61-91)-7 chimeras exhibit sigmoidal 4-methylumbelliferone glucuronidation kinetics, overview
Temperature optimum: 37 °C (assay at)
Cloning: expression of wild-type isozyme UGR2B15, and of chimeric mutants in HEK-293 cells; expression of wild-type isozyme UGT2B7, and of chimeric mutants in HEK-293 cells
Names used: UDP-glucuronosyltransferases 2B15; UDP-glucuronosyltransferases 2B7; UGT2B15; UGT2B7

Hashizume, T.; Xu, Y.; Mohutsky, M.A.; Alberts, J.; Hadden, C.; Kalhorn, T.F.; Isoherranen, N.; Shuhart, M.C.; Thummel, K.E. Identification of human UDP-glucuronosyltransferases catalyzing hepatic 1alpha,25-dihydroxyvitamin D3 conjugation (2008), Biochem. Pharmacol., 75, 1240-1250.
Organisms: Homo sapiens
Protein: UGT1A4 (P22310) (isozyme UGT1A4)
Natural substrates and products: UDP-D-glucuronate + acceptor -> UDP + acceptor beta-D-glucuronoside
Substrates and products: substrate concentration-rate profiles of 25-O-glucuronide formation by UGT1A4, UGT2B4, and UGT2B7, overview; UDP-D-glucuronate + 1alpha,25-dihydroxyvitamin D3 -> UDP + 1alpha,25-dihydroxyvitamin D3 25-O-beta-D-glucuronoside (among 12 different UGT isozymes tested, only UGT1A4, and also UGT2B4 and UGT2B7 support the reaction, the main product by UGT1A4 supersomes and human liver microsomes is the 25-O-glucuronide, product identification and determination by mass spectral and NMR analyses, overview)
Metals and ions: Mg2+
Inhibitors (-): hecogenin (a selective UGT1A4 inhibitor, complete inhibition of UGT1A4 at 0.05 mM)
KM: 0.0073 mM for 1alpha,25-dihydroxyvitamin D3 (25-O-glucuronidation of 1alpha,25-dihydroxyvitamin D3 by UGT1A4 supersomes); 0.0112 mM for 1alpha,25-dihydroxyvitamin D3 (25-O-glucuronidation of 1alpha,25-dihydroxyvitamin D3 by liver microsomes)
Specific activity: 0.0000329 µmol/min/mg (25-O-glucuronidation of 1alpha,25-dihydroxyvitamin D3 by liver microsomes); 0.0000337 µmol/min/mg (25-O-glucuronidation of 1alpha,25-dihydroxyvitamin D3 by UGT1A4 supersomes)
Localisation: microsome
Source tissue: liver
pH optimum: 7.4 (assay at)
Temperature optimum: 37 °C (assay at)
Names used: UDP-glucuronosyltransferase

Kerdpin, O.; Knights, K.M.; Elliot, D.J.; Miners, J.O. In vitro characterisation of human renal and hepatic frusemide glucuronidation and identification of the UDP-glucuronosyltransferase enzymes involved in this pathway (2008), Biochem. Pharmacol., 76, 249-257.
Organisms: Homo sapiens
Protein: diverse isozymes
Natural substrates and products: UDP-D-glucuronate + acceptor -> UDP + acceptor beta-D-glucuronoside; UDP-D-glucuronate + frusemide -> UDP + frusemide beta-D-glucuronoside
Substrates and products: UDP-D-glucuronate + frusemide -> UDP + frusemide beta-D-glucuronoside (substrate of isozymes UGT 1A1, UGT1A3, UGT1A6, UGT1A7, UGT1A9, UGT1A10 and UGT2B7, with a predominant role of UGT1A9 in liver and kidney)
Metals and ions: Mg2+
Inhibitors (-): fluconazole (a UGT2B7 selective inhibitor); Phenylbutazone (a UGT1A selective inhibitor); sulfinpyrazone (a UGT1A selective inhibitor); zidovudine
KM: frusemide glucuronidation followed MichaelisMenten kinetics in all tissues, kinetics of different microsome types from liver and kidney, overview
Specific activity: catalytic efficiency of frusemide glucuronidation of different microsome types from liver and kidney, overview
Localisation: microsome
Source tissue: kidney (cortex and medulla); liver
pH optimum: 7.4 (assay at)
Temperature optimum: 37 °C (assay at)
Cloning: stable expression of isozymes UGT1A1, UGT1A3, UGT1A4, UGT1A6, UGT1A7, UGT1A8, UGT1A9, UGT1A10, UGT2B4, UGT2B7, UGT2B15, UGT2B17, and UGT2B28 in HEK-293 cells
Names used: UDP-glucuronosyltransferase; UGT

Alonen, A.; Finel, M.; Kostiainen, R. The human UDP-glucuronosyltransferase UGT1A3 is highly selective towards N2 in the tetrazole ring of losartan, candesartan, and zolarsartan (2008), Biochem. Pharmacol., 76, 763-772.
Organisms: Homo sapiens
Natural substrates and products: UDP-D-glucuronate + acceptor -> UDP + acceptor beta-D-glucuronoside
Substrates and products: regiospecific glucuronidation of sartans by different isozymes, overview; UDP-D-glucuronate + candesartan -> UDP + candesartan beta-D-glucuronoside (isozyme UGT1A3 exhibites a strong regioselectivity towards the N2 position of the tetrazole ring, also isozyme UGT2B7 glucuronidates candesartan at the tetrazole-N2 position, whereas isozymes UGT1A7, UGT1A8, UGT1A9, and UGT1A10 mainly yield candesartan O-glucuronide); UDP-D-glucuronate + losartan -> UDP + losartan beta-D-glucuronoside (no O-glucuronide is generated by any isozyme, while isozymes UGT1A1, UGT1A3, 1A10, UGT2B7, and UGT2B17 glucuronidate losartan at the tetrazole-N2, isozyme UGT1A10 also yields the respective N1-glucuronide, isozyme UGT1A3 exhibites a strong regioselectivity towards the N2 position of the tetrazole ring); UDP-D-glucuronate + zolarsartan -> UDP + zolarsartan beta-D-glucuronoside (isozyme UGT1A3 exhibites a strong regioselectivity towards the N2 position of the tetrazole ring, the tetrazole-N1 of this aglycone is accessible to other enzymes, including isozyme UGT1A5, zolarsartan O-glucuronide is mainly produced by isozyme UGT1A10 and isozyme UGT2B7)
Metals and ions: Mg2+
Localisation: microsome
Source tissue: liver
pH optimum: 7.4 (assay at)
Temperature optimum: 37 °C (assay at)
Names used: UDP-glucuronosyltransferase; UGT1A3

Banerjee, R.; Pennington, M.W.; Garza, A.; Owens, I.S. Mapping the UDP-glucuronic acid binding site in UDP-glucuronosyltransferase-1A10 by homology-based modeling: confirmation with biochemical evidence (2008), Biochemistry, 47, 7385-7392.
Organisms: Homo sapiens
Protein: UGT1A10 (Q9HAW8)
Natural substrates and products: UDP-D-glucuronate + acceptor -> UDP + acceptor beta-D-glucuronoside
Substrates and products: determination of UDP-glucuronate binding sites in isozymes UGT1A10 and UGT1A7 using inhibitor binding and peptide mapping, overview; UDP-D-glucuronate + mycophenolic acid -> UDP + mycophenolic acid beta-D-glucuronoside (K314 and K404m are determined binding sites required for UDP-glcA binding to isozyme UGT1A10, overview)
Inhibitors (-): UDP-glucose (competitive inhibition, predicted binding sites in isozyme UGT1A10 are sites N292, K314, K315, and K404, overview); UDP-hexanol amine (competitive inhibition, predicted binding sites in isozyme UGT1A10 are sites N292, K314, K315, and K404)
Ki: inhibition kinetics analysis, overview
Localisation: endoplasmic reticulum
Variants: construction of mutants K314R/Q/A/E/G and K404R/E, that have null activities or 2.7-fold higher/50% less activity, respectively, overview
Subunits: homology-based computer modeling of isozyme UGT1A10, overview
pH optimum: 6.4-7.6 (assay at)
Temperature optimum: 37 °C (assay at)
Cloning: expression of His-tagged isozymes UGT1A10 or UGT1A7, and of mutant constructurs in COS-1 cells
Purification: purification of recombinant His-tagged isozymes UGT1A10 or UGT1A7 about 200fold from the 60000 x g supernatant by nickel affinity chromatography, binding analysis on affinity ligand 5-azidouridine-diphosphoglucuronic acid, which possesses high- and low-affinity binding sites, determination and analysis, overview
Names used: UDP-glucuronosyltransferase; UDP-glucuronosyltransferase-1A10; UGT1A10

Nishimura, Y.; Maeda, S.; Ikushiro, S.; Mackenzie, P.I.; Ishii, Y.; Yamada, H. Inhibitory effects of adenine nucleotides and related substances on UDP-glucuronosyltransferase: Structure-effect relationships and evidence for an allosteric mechanism (2007), Biochim. Biophys. Acta, 1770, 1557-1566.
Organisms: Rattus norvegicus
Natural substrates and products: UDP-D-glucuronate + acceptor -> UDP + acceptor beta-D-glucuronoside
Substrates and products: UDP-D-glucuronate + 4-methylumbelliferone -> UDP + 4-methylumbelliferyl beta-D-glucuronoside; UDP-D-glucuronate + estradiol -> UDP + estradiol-3-beta-D-glucuronoside
Metals and ions: Mg2+
Inhibitors (-): ADP (markedly reduces 4-methylumbelliferone UGT activity only when detergent-treated rat liver microsomes are used as the enzyme source, inhibits UGT activity non-competitively without competing with either 4-methylumbelliferone or UDP-D-glucuronic acid); AMP (inhibits exclusively the estradiol 17-glucuronidation activity); ATP (markedly reduces 4-methylumbelliferone UGT activity only when detergent-treated rat liver microsomes are used as the enzyme source, inhibits UGT activity non-competitively without competing with either 4-methylumbelliferone or UDP-D-glucuronic acid); CTP (no inhibition of UGT by other cytosine-related nucleotides but CTP); GTP (weak inhibition, no inhibition of UGT by other guanosine-related nucleotides but GTP); AMP antagonizes the inhibitory effects of adenine, ATP, and NADP+ on 4-methylumbelliferone and estradiol 3-glucuronidation activities, no inhibition by glucose 1-phosphate, glucose 6-phosphate, fructose 1-phosphate, and fructose 6-phosphate, and by cytidine, dCTP, cytosine, CMP, dGTP, guanosine, GDP, GMP, NADH, NADPH, dATP, and adenosine; NAD+ (inhibits UGT activity non-competitively without competing with either 4-methylumbelliferone or UDP-D-glucuronic acid); NADP+ (markedly reduces 4-methylumbelliferone UGT activity only when detergent-treated rat liver microsomes are used as the enzyme source, inhibits UGT activity non-competitively without competing with either 4-methylumbelliferone or UDP-D-glucuronic acid)
Ki: inhibition kinetics, overview
IC50: 0.0059 mM for CTP (pH 7.1, 37°C, inhibition of 4-methylumbelliferone glucuronidation activity); 0.008 mM for NADP+ (pH 7.1, 37°C, inhibition of estradiol 17-glucuronidation activity); 0.009 mM for NAD+ (pH 7.1, 37°C, inhibition of 4-methylumbelliferone glucuronidation activity); 0.01 mM for NADP+ (pH 7.1, 37°C, inhibition of 4-methylumbelliferone glucuronidation activity); 0.0117 mM for ATP (pH 7.1, 37°C, inhibition of estradiol 17-glucuronidation activity); 0.0118 mM for NAD+ (pH 7.1, 37°C, inhibition of estradiol 17-glucuronidation activity); 0.0154 mM for ATP (pH 7.1, 37°C, inhibition of 4-methylumbelliferone glucuronidation activity); 0.0252 mM for NADP+ (pH 7.1, 37°C, inhibition of estradiol 3-glucuronidation activity); 0.0259 mM for ADP (pH 7.1, 37°C, inhibition of 4-methylumbelliferone glucuronidation activity); 0.0272 mM for ADP (pH 7.1, 37°C, inhibition of estradiol 17-glucuronidation activity); 0.031 mM for AMP (pH 7.1, 37°C, inhibition of estradiol 17-glucuronidation activity); 0.0321 mM for NAD+ (pH 7.1, 37°C, inhibition of estradiol 3-glucuronidation activity); 0.0347 mM for CTP (pH 7.1, 37°C, inhibition of estradiol 17-glucuronidation activity); 0.0352 mM for ATP (pH 7.1, 37°C, inhibition of estradiol 3-glucuronidation activity); 0.0558 mM for CTP (pH 7.1, 37°C, inhibition of estradiol 3-glucuronidation activity); 0.0774 mM for ADP (pH 7.1, 37°C, inhibition of estradiol 3-glucuronidation activity); 0.108 mM for GTP (pH 7.1, 37°C, inhibition of 4-methylumbelliferone glucuronidation activity); 0.129 mM for GTP (pH 7.1, 37°C, inhibition of estradiol 17-glucuronidation activity); 0.227 mM for GTP (pH 7.1, 37°C, inhibition of estradiol 3-glucuronidation activity)
Localisation: endoplasmic reticulum membrane; microsome
Source tissue: liver
pH optimum: 7.1 (assay at)
Temperature optimum: 37 °C (assay at)
Stability: phosphatidylcholine stabilizes the detergent treated enzyme
Purification: native enzyme partially by microsome preparation
Names used: UDP-glucuronosyltransferase; UGT

Bichlmaier, I.; Finel, M.; Sippl, W.; Yli-Kauhaluoma, J. Stereochemical and steric control of the UDP-glucuronosyltransferase-catalyzed conjugation reaction: a rational approach for the design of inhibitors for the human UGT2B7 (2007), ChemMedChem, 2, 1730-1740.
Organisms: Homo sapiens
Protein: isozyme UGT2B7
Natural substrates and products: UDP-D-glucuronate + acceptor -> UDP + acceptor beta-D-glucuronoside
Substrates and products: detailed structure-activity relationships with respect to functionality, stereochemical properties, and steric features, with 3D-quantitative structure-activity relationship using comparative molecular similarity analysis, overview. The glucuronidation of substrate compounds is prevented by the introduction of bulky substituents such as isopropyl, tert-butyl, and phenyl groups, overview; UDP-D-glucuronate + estriol -> UDP + ?; UDP-D-glucuronate + isolongifolol -> UDP + isolongifolol beta-D-glucuronoside (the compound is substrate and competitive inhibitor); UDP-D-glucuronate + longifolol -> UDP + longifolol beta-D-glucuronoside (the compound is substrate and competitive inhibitor)
Metals and ions: Mg2+
Inhibitors (-): ((2R)-2-hydroxy-2-[(9S)-4,8,8-trimethyldecahydro-1,4-methanoazulen-9-yl]ethyl)phosphonic acid; ((2S)-2-hydroxy-2-[(9S)-4,8,8-trimethyldecahydro-1,4-methanoazulen-9-yl]ethyl)phosphonic acid; ((3R)-3-hydroxy-3-[(9S)-4,8,8-trimethyldecahydro-1,4-methanoazulen-9-yl]propyl)phosphonic acid; ((3S)-3-hydroxy-3-[(9S)-4,8,8-trimethyldecahydro-1,4-methanoazulen-9-yl]propyl)phosphonic acid; (1R)-1-[(9R)-4,8,8-trimethyldecahydro-1,4-methanoazulen-9-yl]but-3-en-1-ol; (1R)-1-[(9R)-4,8,8-trimethyldecahydro-1,4-methanoazulen-9-yl]ethanol; (1R)-1-[(9R)-4,8,8-trimethyldecahydro-1,4-methanoazulen-9-yl]prop-2-en-1-ol; (1R)-1-[(9R)-4,8,8-trimethyldecahydro-1,4-methanoazulen-9-yl]propan-1-ol; (1R)-1-[(9R)-4,8,8-trimethyldecahydro-1,4-methanoazulen-9-yl]propane-1,3-diol; (1R)-1-[(9S)-4,8,8-trimethyldecahydro-1,4-methanoazulen-9-yl]but-3-en-1-ol; (1R)-1-[(9S)-4,8,8-trimethyldecahydro-1,4-methanoazulen-9-yl]ethan; (1R)-1-[(9S)-4,8,8-trimethyldecahydro-1,4-methanoazulen-9-yl]prop-2-en-1-ol; (1R)-1-[(9S)-4,8,8-trimethyldecahydro-1,4-methanoazulen-9-yl]propan-1-ol; (1R)-1-[(9S)-4,8,8-trimethyldecahydro-1,4-methanoazulen-9-yl]propane-1,3-diol; (1R)-2,2-dimethyl-1-[(9S)-4,8,8-trimethyldecahydro-1,4-methanoazulen-9-yl]propan-1-ol; (1R)-2-chloro-1-[(9S)-4,8,8-trimethyldecahydro-1,4-methanoazulen-9-yl]ethanol; (1R)-2-methyl-1-[(9R)-4,8,8-trimethyldecahydro-1,4-methanoazulen-9-yl]propan-1-ol; (1R)-2-methyl-1-[(9S)-4,8,8-trimethyldecahydro-1,4-methanoazulen-9-yl]propan-1-ol; (1S)-1-[(9R)-4,8,8-trimethyldecahydro-1,4-methanoazulen-9-yl]propane-1,3-diol; (1S)-1-[(9S)-4,8,8-trimethyldecahydro-1,4-methanoazulen-9-yl]but-3-en-1-ol; (1S)-1-[(9S)-4,8,8-trimethyldecahydro-1,4-methanoazulen-9-yl]ethanol; (1S)-1-[(9S)-4,8,8-trimethyldecahydro-1,4-methanoazulen-9-yl]prop-2-en-1-ol; (1S)-1-[(9S)-4,8,8-trimethyldecahydro-1,4-methanoazulen-9-yl]propan-1-ol; (1S)-1-[(9S)-4,8,8-trimethyldecahydro-1,4-methanoazulen-9-yl]propane-1,3-diol; (1S)-2,2-dimethyl-1-[(9R)-4,8,8-trimethyldecahydro-1,4-methanoazulen-9-yl]propan-1-ol; (1S)-2,2-dimethyl-1-[(9S)-4,8,8-trimethyldecahydro-1,4-methanoazulen-9-yl]propan-1-ol; (1S)-2-chloro-1-[(9S)-4,8,8-trimethyldecahydro-1,4-methanoazulen-9-yl]ethanol; (1S)-2-methyl-1-[(9S)-4,8,8-trimethyldecahydro-1,4-methanoazulen-9-yl]propan-1-ol; (2-[(9S)-4,8,8-trimethyldecahydro-1,4-methanoazulen-9-yl]ethyl)phosphonic acid; (2E)-3-(4,8,8-trimethyldecahydro-1,4-methanoazulen-9-yl)prop-2-en-1-ol; (2E)-3-(4,8,8-trimethyldecahydro-1,4-methanoazulen-9-yl)prop-2-enoic acid; (2R)-3,3-dimethyl-2-[(9R)-4,8,8-trimethyldecahydro-1,4-methanoazulen-9-yl]butan-2-ol; (2S)-2-[(9R)-4,8,8-trimethyldecahydro-1,4-methanoazulen-9-yl]but-3-en-2-ol; (2S)-2-[(9R)-4,8,8-trimethyldecahydro-1,4-methanoazulen-9-yl]butan-2-ol; (2S)-2-[(9R)-4,8,8-trimethyldecahydro-1,4-methanoazulen-9-yl]pent-4-en-2-ol; (2S)-3-methyl-2-[(9R)-4,8,8-trimethyldecahydro-1,4-methanoazulen-9-yl]butan-2-ol; (2Z)-3-(4,8,8-trimethyldecahydro-1,4-methanoazulen-9-yl)prop-2-en-1-ol; (2Z)-3-(4,8,8-trimethyldecahydro-1,4-methanoazulen-9-yl)prop-2-enoic acid; (3-(dimethylamino)-1-[(9S)-4,8,8-trimethyldecahydro-1,4-methanoazulen-9-yl]propyl)phosphonic acid; (3-[(9S)-4,8,8-trimethyldecahydro-1,4-methanoazulen-9-yl]propyl)phosphonic acid; (3R)-3-hydroxy-3-[(9R)-4,8,8-trimethyldecahydro-1,4-methanoazulen-9-yl]propanoic acid; (3R)-3-hydroxy-3-[(9S)-4,8,8-trimethyldecahydro-1,4-methanoazulen-9-yl]propanoic acid; (3S)-3-hydroxy-3-[(9R)-4,8,8-trimethyldecahydro-1,4-methanoazulen-9-yl]propanoic acid; (3S)-3-hydroxy-3-[(9S)-4,8,8-trimethyldecahydro-1,4-methanoazulen-9-yl]propanoic acid; (4-(dimethylamino)-2-[(9S)-4,8,8-trimethyldecahydro-1,4-methanoazulen-9-yl]butyl)phosphonic acid; (9R)-4,8,8-trimethyldecahydro-1,4-methanoazulene-9-carboxylic acid; (9S)-4,8,8-trimethyldecahydro-1,4-methanoazulene-9-carboxylic acid; (R)-phenyl[(9S)-4,8,8-trimethyldecahydro-1,4-methanoazulen-9-yl]methanol; (S)-phenyl[(9R)-4,8,8-trimethyldecahydro-1,4-methanoazulen-9-yl]methanol; (S)-phenyl[(9S)-4,8,8-trimethyldecahydro-1,4-methanoazulen-9-yl]methanol
Inhibitors (-): 2-[(9R)-4,8,8-trimethyldecahydro-1,4-methanoazulen-9-yl]ethanol; 2-[(9R)-4,8,8-trimethyldecahydro-1,4-methanoazulen-9-yl]propan-2-ol; 2-[(9S)-4,8,8-trimethyldecahydro-1,4-methanoazulen-9-yl]ethanol; 3-[(9S)-4,8,8-trimethyldecahydro-1,4-methanoazulen-9-yl]propan-1-ol; 4-[(9R)-4,8,8-trimethyldecahydro-1,4-methanoazulen-9-yl]butan-1-ol; 4-[(9R)-4,8,8-trimethyldecahydro-1,4-methanoazulen-9-yl]butanoic acid; 4-[(9S)-4,8,8-trimethyldecahydro-1,4-methanoazulen-9-yl]butan-1-ol; 4-[(9S)-4,8,8-trimethyldecahydro-1,4-methanoazulen-9-yl]butanoic acid; diethyl ((2R)-2-hydroxy-2-[(9S)-4,8,8-trimethyldecahydro-1,4-methanoazulen-9-yl]ethyl)phosphonate; diethyl ((2S)-2-hydroxy-2-[(9S)-4,8,8-trimethyldecahydro-1,4-methanoazulen-9-yl]ethyl)phosphonate; diethyl ((3R)-3-hydroxy-3-[(9S)-4,8,8-trimethyldecahydro-1,4-methanoazulen-9-yl]propyl)phosphonate; diethyl ((3S)-3-hydroxy-3-[(9S)-4,8,8-trimethyldecahydro-1,4-methanoazulen-9-yl]propyl)phosphonate; dimethyl ((3R)-3-hydroxy-3-[(9S)-4,8,8-trimethyldecahydro-1,4-methanoazulen-9-yl]propyl)phosphonate; dimethyl ((3S)-3-hydroxy-3-[(9S)-4,8,8-trimethyldecahydro-1,4-methanoazulen-9-yl]propyl)phosphonate; ethyl (3R)-3-hydroxy-3-[(9R)-4,8,8-trimethyldecahydro-1,4-methanoazulen-9-yl]propanoate; ethyl (3R)-3-hydroxy-3-[(9S)-4,8,8-trimethyldecahydro-1,4-methanoazulen-9-yl]propanoate; ethyl (3S)-3-hydroxy-3-[(9R)-4,8,8-trimethyldecahydro-1,4-methanoazulen-9-yl]propanoate; ethyl (3S)-3-hydroxy-3-[(9S)-4,8,8-trimethyldecahydro-1,4-methanoazulen-9-yl]propanoate; isolongifolol (and derivatives of primary alcohol series or carboxylic/phosphonic acids and amines, inhibitory potency, overview); longifolol (and derivatives of primary alcohol series or carboxylic/phosphonic acids and amines, inhibitory potency, overview); detailed structure-activity relationships, the glucuronidation of substrate compounds is prevented by the introduction of bulky substituents such as isopropyl, tert-butyl, and phenyl groups, overview; [(1E)-3-(4,8,8-trimethyldecahydro-1,4-methanoazulen-9-yl)prop-1-en-1-yl]phosphonic acid; [(9R)-4,8,8-trimethyldecahydro-1,4-methanoazulen-9-yl]acetic acid; [(9R)-4,8,8-trimethyldecahydro-1,4-methanoazulen-9-yl]methanol; [(9S)-4,8,8-trimethyldecahydro-1,4-methanoazulen-9-yl]acetic acid; [(9S)-4,8,8-trimethyldecahydro-1,4-methanoazulen-9-yl]methanol; [(E)-2-(4,8,8-trimethyldecahydro-1,4-methanoazulen-9-yl)ethenyl]phosphonic acid
Ki: 0.000023 mM for isolongifolol; 0.000026 mM for longifolol
pH optimum: 7.4 (assay at)
Temperature optimum: 37 °C (assay at)
Cloning: expression of isozyme UGT2B7 as a His-tagged protein in baculovirus-infected insect cells
Names used: UDP-glucuronosyltransferase 2B7; UGT2B7

Bichlmaier, I.; Kurkela, M.; Joshi, T.; Siiskonen, A.; Rueffer, T.; Lang, H.; Finel, M.; Yli-Kauhaluoma, J. Potent inhibitors of the human UDP-glucuronosyltransferase 2B7 derived from the sesquiterpenoid alcohol longifolol (2007), ChemMedChem, 2, 881-889.
Organisms: Homo sapiens
Protein: UGT2B7 (P16662) (isozyme UGT2B7; isozyme UGT2B7)
Natural substrates and products: UDP-glucuronate + acceptor -> UDP + acceptor beta-glucuronoside
Substrates and products: inhibitor beta-phenyllongifolol is not glucuronidated by UGT2B7 or other hepatic UGTs; UDP-D-glucuronate + acceptor -> UDP + acceptor beta-D-glucuronoside; UDP-D-glucuronate + estriol -> UDP + estriol glucuronoside; UDP-D-glucuronate + scopoletin -> UDP + scopoletin beta-D-glucuronoside
Metals and ions: Mg2+
Inhibitors (-): (+)-longifolol (a tricyclic sesquiterpenol); beta-phenyllongifolol (highly selective for isozyme UGT2B7, the mode of inhibition is rapidly reversible and competitive, inhibitor is not glucuronidated by UGT2B7 or other hepatic UGTs); design of UGT inhibitors based on rational principles such as detailed structure-activity relationships, synthesis of twenty-four homochiral and epimeric longifolol derivatives and screening for UGT2B7 inhibitory potency, determination of the absolute configuration at the stereogenic center C1' by X-ray crystallography and 2D NMR spectroscopy, gHSQC, gNOESY, stereochemistry, overview, substrate-dependent and substrate-independent inhibition, overview
Ki: 0.00000091 mM for beta-phenyllongifolol
IC50: inhibition of isozyme UGT2B7 at several different concentration of inhibitor compounds
Localisation: microsome
Source tissue: liver
pH optimum: 7.4 (assay at)
Temperature optimum: 37 °C (assay at)
Names used: UDP-glucuronosyltransferase 2B7; UGT2B7

Sorich, M.J.; Smith, P.A.; Miners, J.O.; Mackenzie, P.I.; McKinnon, R.A. Recent advances in the in silico modelling of UDP glucuronosyltransferase substrates (2008), Curr. Drug Metab., 9, 60-69.
Organisms: Homo sapiens, Rattus norvegicus
Protein: UGT1A1 (P22309) (isozyme UGT1A1; 17 isozymes) [Homo sapiens]; several isozymes [Rattus norvegicus]
Natural substrates and products: the enzyme is involved in clearance and detoxification of many chemical compounds, overview [Rattus norvegicus, Homo sapiens]; UDP-alpha-D-glucuronate + 3-hydroxyflavone -> UDP + 3-[(beta-D-glucopyranurnosyl)oxy]-flavone (isozyme UGT1A1) [Homo sapiens]; UDP-D-glucuronate + acceptor -> UDP + acceptor beta-D-glucuronoside [Rattus norvegicus, Homo sapiens]; UDP-D-glucuronate + bilirubin -> UDP + bilirubin beta-D-glucuronoside (isozyme UGT1A1) [Homo sapiens]; UDP-D-glucuronate + morphine -> UDP + morphine 3-O-beta-D-glucuronoside (isozyme UGT1A1) [Homo sapiens]
Substrates and products: prediction of substrates for several isozymes by two dimensional-QSAR modelling, regioselective glucuronidation of isozymes, overview, substrate recognition, and multiple pharmacophore perception, overview [Homo sapiens]
Inhibitors (-): 3-hydroxyflavone (three-dimensional QSAR-model of UGT1A1 substrate inhibition, binding structure and modelling, overview) [Homo sapiens]; bilirubin (three-dimensional QSAR-model of UGT1A1 substrate inhibition, binding structure and modelling, overview) [Homo sapiens]; morphine (three-dimensional QSAR-model of UGT1A1 substrate inhibition, binding structure and modelling, overview) [Homo sapiens]
Ki: 0.0005 mM for bilirubin (isozyme UGT1A1) [Homo sapiens]; 0.09 mM for 3-hydroxyflavone (isozyme UGT1A1) [Homo sapiens]; 9 mM for morphine (isozyme UGT1A1) [Homo sapiens]
Source tissue: gastrointestinal tract [Rattus norvegicus, Homo sapiens]; kidney [Rattus norvegicus, Homo sapiens]; liver (expression of most isozymes) [Rattus norvegicus, Homo sapiens]; lung [Rattus norvegicus, Homo sapiens]; olfactory epithelium [Rattus norvegicus, Homo sapiens]
Subunits: prediction of protein-protein interactions between isozymes, in silico modelling [Homo sapiens]
Cloning: the largest subfamily UGT2B is encoded by genes clustered on chromosome 4, most isozymes show genetic polymorphisms [Homo sapiens]
Names used: the UGT superfamily is divided into two families, UGT1 and UGT2, the latter is divided into two subfamilies, UGT2A and UGT2B [Rattus norvegicus, Homo sapiens]; UDP glucuronosyltransferase [Rattus norvegicus, Homo sapiens]; UGT [Rattus norvegicus, Homo sapiens]